Organism: Buchnera aphidicola subsp. Acyrthosiphon pisum (strain Tuc7)

Sub-pathway: 1-deoxy-D-xylulose 5-phosphate from D-glyceraldehyde 3-phosphate and pyruvate
Step 1 of 1: 1-deoxy-D-xylulose-5-phosphate synthase, gene dxs (BUAPTUC7_458), UniProt B8D7Z3, EC 2.2.1.7
  D-glyceraldehyde 3-phosphate + pyruvate + H(+) = 1-deoxy-D-xylulose 5-phosphate + CO2 [RHEA:12605]
  Cofactors: Mg(2+), thiamine diphosphate
  Evidence for the pathway: by sequence model

Pathway: 1-deoxy-D-xylulose 5-phosphate biosynthesis (metabolic intermediate biosynthesis) in Buchnera aphidicola subsp. Acyrthosiphon pisum (strain Tuc7).
